aerobic respiration I (cytochrome c)

Organisms with evidence: Arabidopsis thaliana
Source: PlantCyc 17.0

Identifier: PWY-3781
Pathway class: Aerobic Respiration; Electron Transfer Chains

Summary:
NADH and FADH2 are formed in the glycolytic and TCA cycles. Each of these energy-rich molecules has a pair of electrons with high transfer potential. The free energy liberated during transfer of those electrons can be used for synthesizing ATP. This electron transfer is performed by a series of four large electron carriers complexes also known as complex I-IV (electron transport chain or respiratory chain), present in the inner mitochondrial membrane. These complexes facilitate the passage of electrons from lower to higher redox potentials. Of those complexes, complex I and II are involved in the oxidation of NADH and FADH2. The flow of electrons resulting from this oxidation causes protons to be pumped from the matrix side to the intermembrane space. This flow generates a proton-motive force composed of a pH gradient and a membrane potential. Those protons flow back into the matrix through various routes. Particularly, protons flow back through the ATP-synthesizing complex embedded in the mitochondrial membrane leading to the synthesis of ATP. Aerobic respiration combines the transport of electrons resulting from the oxidation of NADH and FADH2, paralleled with the creation of a proton gradient and accompanying membrane potential, leading to the synthesis of ATP.

Reaction steps:
1. 5 H+ [in] + NADH [in] + a ubiquinone <=> 4 H+ [out] + NAD+ [in] + a ubiquinol (EC 7.1.1.2; NADH-DEHYDROG-A-RXN)
   enzyme: NADH-ubiquinone oxidoreductase [Arabidopsis thaliana], encoded by AT5G37510 + AT5G08530 + AT2G20360 + AT4G02580 + AT1G79010 + AT5G11770 + AT5G67590 + AT2G33220 + AT3G03100 + AT3G12260 + AT2G02050 + AT4G16450 + AT2G47690 + AT3G08610 + AT5G52840 + ATMG00070 + AT1G49140 + ATMG00510 + ATMG00060 + ATMG00665 + ATMG00513 + AT5G66510 + AT1G47260 + AT3G48680 + AT5G63510 + AT3G57785 + AT2G42310 + AT2G27730 + AT2G31490 + AT4G20150; evidence: PMID 12837548. Note: Complex I is the internal NADH dehydrogenase responsible for the oxidation of NADH and reduction of ubiquinone. NADH may be derived from sources such as the TCA cycle, oxidation of pyruvate by pyruvate dehydrogenase or oxidation of glycine in green leaf mitochondria by glycine decarboxylase. The site of NADH oxidation faces the matrix of the mitochondrial membrane, therefore only matrix NADH is oxidized. Complex I is composed of phospholipids and polypeptides. As many as 30 polypeptides may be present with only a few participating in the redox reactions of the respiratory chain. Complex I contains a non-covalently bound flavin mononucleotide, a conserved set of five iron-sulfur (Fe-S) center proteins which in combination contain eight to nine Fe-S centers and possibly an internal ubiquinone. The iron is acid-labile, unlike the tetrapyrrole-bound Fe in cytochromes. Iron-sulfur centers are able to transfer only electrons through the oxidation/reduction of Fe2+/ Fe3+, respectively. As electrons pass through complex I, protons are translocated from the matrix to the intermembrane space. The H+/e- ratio is probably 2. A set of subunits encoded in the mitochondrial genome of eukaryotes (NAD proteins) forms a hydrophobic core in the complex. The remaining nuclear-encoded subunits consist of both peripheral, more hydrophilic components as well as a number of hydrophobic proteins from the membrane portion of the complex.
   enzyme: NADH ubiquinone oxidoreductase [Chlamydomonas reinhardtii], encoded by CHLREDRAFT_164272 + CHLREDRAFT_184222 + CHLREDRAFT_196834 + CHLREDRAFT_59411 + CHLREDRAFT_145512 + CHLREDRAFT_194458 + CHLREDRAFT_162765 + CHLREDRAFT_57090 + CHLREDRAFT_127639 + CHLREDRAFT_54440 + CHLREDRAFT_149240 + CHLREDRAFT_132151 + CHLREDRAFT_77311 + CHREPMP06 + CHREPMP03 + CHREPMP02 + CHREPMP05 + CHREPMP07 + GIO2-529. Note: Complex I (rotenone-sensitive NADH:ubiquinone oxidoreductase) is the largest membrane-bound multisubunit complex of the mitochondrial respiratory chain. With an apparent molecular mass between 959 kD and 1000 kD, the Chlamydomonas enzyme comprises 42 proteins.
   enzyme: NADH:ubiquinone reductase (H+-translocating) [Chlamydomonas reinhardtii], encoded by nda2; located in thylakoid membrane; evidence: PMID 19056727. Note: About this Enzyme Found in the thylakoid membranes of algal chloroplasts this NAD(P)H dehydrogenase mediates non-photochemical plastoquinone (PQ) reduction using stromal pyridine nucleotide (NADH or NADPH) electron donors. Non-photochemical reduction of PQ's occurs during starch fermentation under anaerobic conditions and promotes electron flow around PSI. Subsequent to this step, electrons are transferred to ferrodoxin and a Fe-hydrogenase, promoting H2 production. The enzyme contains noncovalently bound FMN as a flavin cofactor and preferentially uses NADH as the electron donor.
   enzyme: NADH:ubiquinone oxidoreductase (Complex I) 22 kDA subunit,mitochondrial [Chlamydomonas reinhardtii], encoded by NUOP3 (CHLREDRAFT_182226); evidence: PMID 17932292, 15710684, 15450959. Note: NADH:ubiquinone oxidoreductase (Complex I) 22 kDA subunit,mitochondrial, similar to At3g07480 gene product; unknown evolutionary origin MapMan: 9.1.2 mitochondrial electron transport / ATP synthesis.NADH-DH.localisation not clear
2. a ubiquinol + an oxidized c-type cytochrome + H+ => a ubiquinone + a reduced c-type cytochrome + H+ (EC 7.1.1.8; 1.10.2.2-RXN)
   enzyme: ubiquinol-cytochrome c oxidoreductase [Chlamydomonas reinhardtii], encoded by GIO2-4014 + CHREPMP01 + CHLREDRAFT_133395 + CHLREDRAFT_77031 + CHLREDRAFT_81617. Note: Ubiquinol-cytochrome c oxidoreductase or mitochondrial complex III
   enzyme: cytochrome c reductase [Arabidopsis thaliana], gene not recorded (protein complex III). Note: The transfer of electrons from ubiquinol to cytochrome c occurs through complex III. This complex contains three polypeptides involved in oxidoreduction: cytochrome c1, cytochrome b and an iron-sulfur protein known as the Rieske protein. Cytochrome b binds two hemes: b565, located towards the P-phase of the membrane, and b560, on the matrix-side of the membrane. Additional to the transfer of electrons through complex III, protons are also transported albeit in opposite direction. The observed H+/e- ratio is 2.
3. dioxygen [in] + 8 H+ [in] + 4 reduced c-type cytochrome [out] => 4 H+ [out] + 2 H2O [in] + 4 oxidized c-type cytochrome [out] (EC 7.1.1.9; CYTOCHROME-C-OXIDASE-RXN)
   enzyme: cytochrome c oxidase [Chlamydomonas reinhardtii], encoded by CHLREDRAFT_185375 + CHLREDRAFT_195712 + CHLREDRAFT_147109 + GIO2-1327 + CHLREDRAFT_187882 + GIO2-4067 + CHREPMP04. Note: Complex IV (cytochrome oxidase) catalyzes electron transfer form soluble cytochrome c to oxygen and contributes to the formation of the electrochemical potential.
   enzyme: cytochrome c oxidase [Arabidopsis thaliana], gene not recorded (protein complex IV); evidence: PMID 15604729. Note: The cytochrome c oxidase complex IV is the terminal oxidase of the respiratory chain in the transfer of electrons from cyt c to O2. Cytochrome c is not an integral part of complex IV but is stoichiometrically associated with it. It is a water-soluble electron carrier which can diffuse freely between the external and internal mitochondrial membranes and thus acts as a mobile shuttle carrying electrons between cytochrome c1 of complex III and cytochrome a of complex IV. The electron flow can be regulated by the frequency of collisions of cyt c with the complexes (the flow can be retarded by artificially lowering the concentration (addition of phospholipids) of endogenous cyt c. The subunit structure of cyt c oxidase is complex: more than ten subunits may be present, only two of the three largest subunits containing the redox centers are important for an operative electron transfer. Protons are taken from the mitochondrial matrix to react with O2 to form H2O. Thus, protons are not extruded from the matrix as is the case for complex I and III of the respiratory chain, but are removed as covalently linked to oxygen. The H+/e- ratio is 1.
4. a ubiquinone + succinate [in] => a ubiquinol + fumarate [in] (EC 1.3.5.1; SUCCINATE-DEHYDROGENASE-UBIQUINONE-RXN)
   enzyme: succinate dehydrogenase (ubiquinone) [Arabidopsis thaliana], encoded by SDH2-3 (AT5G65165), SDH2-1 (AT3G27380), SDH4 (AT2G46505.1)
   enzyme: succinate:ubiquinone oxidoreductase [Arabidopsis thaliana], encoded by AT5G66760 + AT5G40650 + SDH3-2 (AT4G32210) + SDH4 (AT2G46505.1) + AT2G46390; located in mitochondrial inner membrane; evidence: PMID 15604729, 12374303. Note: In mitochondria, succinate is oxidized by the membrane-bound enzyme succinate dehydrogenase (complex II). This enzyme complex is composed of flavin adenine dinucleotide and iron-sulfur proteins. This complex which is not involved in the translocation of protons from the mitochondrial matrix to the intermembrane space, ultimately reduces ubiquinone into ubiquinol. The complex contains two major subcomplexes, the larger, water-soluble, complex contains two subunits: Fp and Ip. The Fp (flavor-iron-sulfur protein) subunit covalently binds FAD and has two iron-sulfur proteins of 2Fe-2S configuration called S1 and S2. The Ip subunit contains an iron-sulfur protein of 4Fe-4S configuration called S3. The other subcomplex is hydrophobic and consists of two small polypeptides. Electrons are transferred from FADH2 through S1, S2, S3 to ubiquinone. Complex II is tightly regulated and exists as an inactive form stabilized by binding of oxaloacetate. Incubation with either ATP or ubiquinol activates the enzyme. The inhibitor-binding site as well as the catalytic active site (succinate dehydrogenation) is contained in the larger subcomplex.
   enzyme: succinate dehydrogenase [Arabidopsis thaliana], encoded by SDH3-2 (AT4G32210), SDH1-2 (AT2G18450)
   enzyme: succinate dehydrogenase [Vigna radiata], gene not recorded; inhibited by malonate (competitive), chlorosuccinate (competitive), glyoxylate (competitive), hydrogen carbonate (competitive), glycolate (competitive), oxaloacetate (competitive), acetoacetate (competitive), methylsuccinate (competitive), maleate (competitive), formate (competitive); evidence: PMID 16662722. Note: An enzyme with succinate dehydrogenase activity was isolated and purified from the mitochondria of 3- to 4-day-old dark-grown Mung bean hypocotyls. The enzyme is part of a complex, the composition of which was not precisely determined.
   enzyme: succinate dehydrogenase [Arabidopsis thaliana], encoded by SDH3-1 (AT5G09600); evidence: PMID 15604729. Note: This is predicted to encode subunit 3-1 of the mitochondrial complex II that plays a role in the respiratory chain. This subunit may contribute to the succinate dehydrogenase activity of the complex when it is part of it

Genes (72): AT5G37510, AT5G08530, AT2G20360, AT4G02580, AT1G79010, AT5G11770, AT5G67590, AT2G33220, AT3G03100, AT3G12260, AT2G02050, AT4G16450, AT2G47690, AT3G08610, AT5G52840, ATMG00070, AT1G49140, ATMG00510, ATMG00060, ATMG00665, ATMG00513, AT5G66510, AT1G47260, AT3G48680, AT5G63510, AT3G57785, AT2G42310, AT2G27730, AT2G31490, AT4G20150, CHLREDRAFT_164272, CHLREDRAFT_184222, CHLREDRAFT_196834, CHLREDRAFT_59411, CHLREDRAFT_145512, CHLREDRAFT_194458, CHLREDRAFT_162765, CHLREDRAFT_57090, CHLREDRAFT_127639, CHLREDRAFT_54440, CHLREDRAFT_149240, CHLREDRAFT_132151, CHLREDRAFT_77311, CHREPMP06, CHREPMP03, CHREPMP02, CHREPMP05, CHREPMP07, GIO2-529, nda2, NUOP3, GIO2-4014, CHREPMP01, CHLREDRAFT_133395, CHLREDRAFT_77031, CHLREDRAFT_81617, CHLREDRAFT_185375, CHLREDRAFT_195712, CHLREDRAFT_147109, GIO2-1327, CHLREDRAFT_187882, GIO2-4067, CHREPMP04, SDH2-3, AT5G66760, AT5G40650, SDH3-2, SDH4, AT2G46390, SDH2-1, SDH3-1, SDH1-2
